SynGO synapse annotation of Prkar1b
GO-CAM causal activity model. Organism: Mus musculus.
Rationale: A knockout for PKA C1 beta is used to study its role in synaptic plasticity at the mossy fiber synapse. It is shown that removal of C1 beta abolishes LTP at this synapse (figure 2 D and E). It is well established that LTP at the mossy fiber synapse is a presynaptic process (Zalutsky & Nicoll). Additionally, it's expression does not require potentiation of presynaptic calcium influx (Kamiya et.al.). Therefore, this form of presynaptic LTP must act through potentiation of the synaptic vesicle cycle itself. The PKA substrate(s) required for LTP are unknown.. Experimental description: Generation of RIB-'- and CD /- mutant mouse lines was described previously (Brandon et al., 1995). Age- (lo-12 weeks) and gender matched mutant mice and wild-type controls were used for all experiments. Mice were bred from heterozygous parents and then genotyped at weaning by genomic Southern blotting, providing wild-type and homozygous mutant littermates. These wild-type and mutant mice were then used either for experiments or for breeding to produce additional experimental mice. All mice were of the same mixed genetic background (C57BU6 x 129).

Annotated activities:
1. activity of Prkar1b [PMID 8548807]
   part of: regulation of synaptic vesicle cycle (occurs in hippocampal mossy fiber to CA3 synapse) [PMID 8548807]

Gene products: Prkar1b